Pathway figure: Ileum transcriptional response to prolonged supplementation with phytogenic product containing menthol, carvacrol and carvone
Paper: Ileum transcriptional response to prolonged supplementation with phytogenic product containing menthol, carvacrol and carvone. Yadav S. Bajagai, et al. Heliyon. 2022 Mar;8(3):e09131. PMC8956889, F2
Automatic matches of the figure's words to Homo sapiens gene names (unchecked): CDC6, ORC3, ORC2, CDC45, ORC4, ORC5, CDT1, ORC1, ORC6, DBF4
Automatic matches of the figure's words to Mus musculus gene names (unchecked): Cdc6, Orc3, Orc2, Cdc45, Orc4, Orc5, Cdt1, Orc1, Orc6, mc, Dbf4

Caption: The cell cycle control of the chromosomal replication pathway was significantly (P = 3.46e−4) inhibited (z = -2.65). Genes and groups of genes coloured green are downregulated in the phytogen group.
